# Endocytosis
KEGG reference pathway map04144
Class: Cellular Processes > Transport and catabolism

Endocytosis is a mechanism for cells to remove ligands, nutrients, and plasma membrane (PM) proteins, and lipids from the cell surface, bringing them into the cell interior. Transmembrane proteins entering through clathrin-dependent endocytosis (CDE) have sequences in their cytoplasmic domains that bind to the APs (adaptor-related protein complexes) and enable their rapid removal from the PM. In addition to APs and clathrin, there are numerous accessory proteins including dynamin. Depending on the various proteins that enter the endosome membrane, these cargoes are sorted to distinct destinations. Some cargoes, such as nutrient receptors, are recycled back to the PM. Ubiquitylated membrane proteins, such as activated growth-factor receptors, are sorted into intraluminal vesicles and eventually end up in the lysosome lumen via multivesicular endosomes (MVEs). There are distinct mechanisms of clathrin-independent endocytosis (CIE) depending upon the cargo and the cell type.

## Interactions and regulation (gene names of Mus musculus (house mouse))
* Key: -> activation, -| inhibition, => induced expression, =| repressed expression, --- binding, -+- dissociation, ..> indirect effect, -/- lost interaction, ... state change.
* Tgfbr1/Tgfbr2 phosphorylates Smad2/Smad3
* the complex of Sh3kbp1 + Sh3gl2 group (Sh3gl2, Sh3gl1, Sh3gl3, Sh3glb2, Sh3glb1) + Cbl/Cblb/Cblc --- Egfr group (Egfr, Fgfr2, Fgfr3, Fgfr4, Igf1r, Pdgfra)
* the complex of Epn1/Epn2/Epn3 + Eps15/Eps15l1 --- Egfr group
* the complex of Clta/Cltc/Cltb + Ap2a1 group (Ap2a1, Ap2a2, Ap2m1, Ap2s1, Ap2b1) --- Ehd2
* Wwp1 group (Wwp1, Cbl, Itch, Mdm2, Nedd4, Cblb, Traf6, Smurf2, Rnf41, Smurf1, Cblc, Nedd4l) ubiquitinates Egfr group
* the complex of Ldlrap1 + Dab2 --- Ldlr
* The complex of Grk2 group (Grk2, Grk4, Grk5, Grk1, Grk6, Grk3) + Arrb1/Arrb2 phosphorylates Cxcr2 group (Cxcr2, Cxcr4, Ccr5, Cxcr1)
* Rhoa/4930544G11Rik --- Il2ra/Il2rb/Il2rg
* Src phosphorylates Cav1/Cav2/Cav3
* Ehd3 --- Rbsn
* Rbsn --- Rab4a; Ehd1
* Rab4a --- Rufy1/Rufy2
* Ehd1 --- Rab11fip5/Rab11fip2/Rab11fip1
* Rab11fip5/Rab11fip2/Rab11fip1 --- Rab11b/Rab11a
* Vps45 --- Rbsn
* Chmp5 --- Vps4a/Vps4b
* Vps4a/Vps4b --- Vta1
* Chmp7 --- Chmp4c/Chmp4b
* Chmp4c/Chmp4b --- Pdcd6ip
* Chmp1a/Chmp1b2/Chmp1b --- the complex of Vps4a/Vps4b + Vta1; Chmp2b/Chmp2a
* Hgs --- Stam/Stam2
* Mvb12b/Mvb12a --- Pdcd6ip

## Orthologs on the map
* 1-phosphatidylinositol-4-phosphate 5-kinase (PIP5K, K00889) [EC 2.7.1.68]: human PIP5K1C, PIP5K1A, PIP5K1B; budding yeast MSS4
* rhodopsin kinase (GRK1_7, K00909) [EC 2.7.11.14]: human GRK7, GRK1
* beta-adrenergic-receptor kinase (ADRBK, GRK, K00910) [EC 2.7.11.15]: human GRK2, GRK3
* phospholipase D1/2 (PLD1_2, K01115) [EC 3.1.4.4]: human PLD1, PLD2; budding yeast SPO14
* dynamin 1/3 (DNM1_3, K01528) [EC 3.6.5.5]: human DNM1, DNM2, DNM3
* GTPase HRas (HRAS, K02833): human HRAS
* TNF receptor-associated factor 6 (TRAF6, K03175) [EC 2.3.2.27]: human TRAF6
* heat shock 70kDa protein 1/6/8 (HSPA1_6_8, K03283): human HSPA1A, HSPA1B, HSPA1L, HSPA2, HSPA6, HSPA8; budding yeast SSA1, SSA3, SSB1, SSA4, SSA2, SSB2
* C-X-C chemokine receptor type 1 (CXCR1, IL8RA, K04175): human CXCR1
* C-C chemokine receptor type 5 (CCR5, CD195, K04180): human CCR5
* C-X-C chemokine receptor type 4 (CXCR4, CD184, K04189): human CXCR4
* partitioning defective protein 3 (PARD3, K04237): human PARD3
* epidermal growth factor receptor (EGFR, ERBB1, K04361) [EC 2.7.10.1]: human EGFR
* platelet-derived growth factor receptor alpha (PDGFRA, CD140A, K04363) [EC 2.7.10.1]: human PDGFRA
* TGF-beta receptor type-2 (TGFBR2, K04388) [EC 2.7.11.30]: human TGFBR2
* cell division control protein 42 (CDC42, K04393): human CDC42; budding yeast CDC42
* beta-arrestin (ARRB, K04439): human ARRB1, ARRB2
* mothers against decapentaplegic homolog 2 (SMAD2, K04500): human SMAD2, SMAD3
* Ras homolog gene family, member A (RHOA, K04513): human RHOA; budding yeast RHO1
* clathrin light chain A (CLTA, LCA, K04644): human CLTA
* clathrin light chain B (CLTB, LCB, K04645): human CLTB
* clathrin heavy chain (CLTC, K04646): human CLTC, CLTCL1; budding yeast CHC1
* TGF-beta receptor type-1 (TGFBR1, ALK5, K04674) [EC 2.7.11.30]: human TGFBR1
* E3 ubiquitin ligase SMURF1/2 (SMURF, K04678) [EC 2.3.2.26]: human SMURF1, SMURF2
* MAD, mothers against decapentaplegic interacting protein (MADHIP, SARA, K04679): human ZFYVE9, ZFYVE16
* signal transducing adaptor molecule (STAM, K04705): human STAM2, STAM; budding yeast HSE1
* E3 ubiquitin-protein ligase CBL (CBL, K04707) [EC 2.3.2.27]: human CBLC, CBL, CBLB
* C-X-C chemokine receptor type 2 (CXCR2, IL8RB, K05050): human CXCR2
* interleukin 2 receptor alpha (IL2RA, CD25, K05068): human IL2RA
* interleukin 2 receptor beta (IL2RB, CD122, K05069): human IL2RB
* interleukin 2 receptor gamma (IL2RG, CD132, K05070): human IL2RG
* insulin-like growth factor 1 receptor (IGF1R, CD221, K05087) [EC 2.7.10.1]: human IGF1R
* fibroblast growth factor receptor 2 (FGFR2, CD332, K05093) [EC 2.7.10.1]: human FGFR2
* fibroblast growth factor receptor 3 (FGFR3, CD333, K05094) [EC 2.7.10.1]: human FGFR3
* fibroblast growth factor receptor 4 (FGFR4, CD334, K05095) [EC 2.7.10.1]: human FGFR4
* E3 ubiquitin-protein ligase Itchy (ITCH, AIP4, K05632) [EC 2.3.2.26]: human ITCH
* NEDD4-like E3 ubiquitin-protein ligase WWP1 (WWP1, AIP5, K05633) [EC 2.3.2.26]: human WWP1
* tyrosine-protein kinase Src (SRC, K05704) [EC 2.7.10.2]: human SRC
* G protein-coupled receptor kinase interactor 1 (GIT1, K05737): human GIT1
* actin related protein 2/3 complex, subunit 5 (ARPC5, K05754): human ARPC5, ARPC5L; budding yeast ARC15
* actin related protein 2/3 complex, subunit 4 (ARPC4, K05755): human ARPC4; budding yeast ARC19
* actin related protein 2/3 complex, subunit 3 (ARPC3, K05756): human ARPC3; budding yeast ARC18
* actin related protein 2/3 complex, subunit 1A/1B (ARPC1A_B, K05757): human ARPC1B, ARPC1A; budding yeast ARC40
* actin related protein 2/3 complex, subunit 2 (ARPC2, K05758): human ARPC2; budding yeast ARC35
* atypical protein kinase C iota type (PRKCI, K06069) [EC 2.7.11.13]: human PRKCI, PRKCZ
* partitioning defective protein 6 (PARD6, K06093): human PARD6A, PARD6G, PARD6B
* caveolin 1 (CAV1, K06278): human CAV1
* transferrin receptor (TFRC, CD71, K06503): human TFRC
* insulin-like growth factor 2 receptor (IGF2R, CD222, K06564): human IGF2R
* E3 ubiquitin-protein ligase Mdm2 (MDM2, K06643) [EC 2.3.2.27]: human MDM2
* MHC class I antigen (MHC1, K06751): human HLA-A, HLA-B, HLA-C, HLA-E, HLA-F, HLA-G
* Ras-related protein Rab-35 (RAB35, RAB1C, K07876): human RAB35
* Ras-related protein Rab-4A (RAB4A, RAB4, K07879): human RAB4A
* Ras-related protein Rab-5A (RAB5A, K07887): human RAB5A
* Ras-related protein Rab-5B (RAB5B, K07888): human RAB5B; budding yeast YPT52
* Ras-related protein Rab-5C (RAB5C, K07889): human RAB5C
* Ras-related protein Rab-22 (RAB22, K07891): human RAB31, RAB22A
* Ras-related protein Rab-7A (RAB7A, YPT7, K07897) [EC 3.6.5.2]: human RAB7A; budding yeast YPT7
* Ras-related protein Rab-8A (RAB8A, MEL, K07901): human RAB8A; budding yeast SEC4
* Ras-related protein Rab-10 (RAB10, K07903): human RAB10
* Ras-related protein Rab-11A (RAB11A, K07904): human RAB11A
* Ras-related protein Rab-11B (RAB11B, K07905): human RAB11B; budding yeast YPT31, YPT32
* ADP-ribosylation factor 1/2 (ARF1_2, K07937): human ARF1; budding yeast ARF2, ARF1
* ADP-ribosylation factor 3 (ARF3, K07938): human ARF3
* ADP-ribosylation factor 4 (ARF4, K07939): human ARF4
* ADP-ribosylation factor 5 (ARF5, K07940): human ARF5
* ADP-ribosylation factor 6 (ARF6, K07941): human ARF6; budding yeast ARF3
* G protein-coupled receptor kinase (GRK4_5_6, K08291) [EC 2.7.11.16]: human GRK4, GRK5, GRK6
* DnaJ homolog subfamily C member 6 (DNAJC6, K09526): human DNAJC6
* E3 SUMO-protein ligase PML (PML, TRIM19, K10054) [EC 2.3.2.-]: human PML
* F-actin-capping protein subunit alpha (CAPZA, K10364): human CAPZA1, CAPZA2, CAPZA3; budding yeast CAP1
* F-actin-capping protein subunit beta (CAPZB, K10365): human CAPZB; budding yeast CAP2
* kinesin family member 5 (plus-end-directed kinesin ATPase) (KIF5, K10396) [EC 5.6.1.3]: human KIF5A, KIF5B, KIF5C; budding yeast SMY1
* E3 ubiquitin-protein ligase NEDD4 (NEDD4, RSP5, K10591) [EC 2.3.2.26]: human NEDD4; budding yeast RSP5
* endophilin-A (SH3GL, K11247): human SH3GL1, SH3GL2, SH3GL3
* endophilin-B1 (SH3GLB1, K11248): human SH3GLB1, SH3GLB2
* AP-2 complex subunit alpha (AP2A, K11824): human AP2A1, AP2A2; budding yeast APL3
* AP-2 complex subunit beta-1 (AP2B1, K11825): human AP2B1; budding yeast APL1
* AP-2 complex subunit mu-1 (AP2M1, K11826): human AP2M1; budding yeast APM4
* AP-2 complex subunit sigma-1 (AP2S1, K11827): human AP2S1; budding yeast APS2
* ubiquitin carboxyl-terminal hydrolase 8 (USP8, UBP5, K11839) [EC 3.4.19.12]: human USP8; budding yeast DOA4, UBP5
* STAM-binding protein (STAMBP, AMSH, K11866) [EC 3.4.19.12]: human STAMBP
* E3 ubiquitin-protein ligase NRDP1 (RNF41, NRDP1, K11981) [EC 2.3.2.27]: human RNF41
* hepatocyte growth factor-regulated tyrosine kinase substrate (HGS, HRS, K12182): human HGS; budding yeast VPS27
* ESCRT-I complex subunit TSG101 (TSG101, STP22, K12183): human TSG101; budding yeast STP22
* ESCRT-I complex subunit VPS28 (VPS28, K12184): human VPS28; budding yeast VPS28
* ESCRT-I complex subunit VPS37 (VPS37, K12185): human VPS37A, VPS37D, VPS37C, VPS37B
* ESCRT-I complex subunit MVB12 (FAM125, K12186): human MVB12B, MVB12A
* ESCRT-I complex subunit MVB12 (MVB12, K12187): budding yeast MVB12
* ESCRT-II complex subunit VPS22 (SNF8, EAP30, K12188): human SNF8; budding yeast SNF8
* ESCRT-II complex subunit VPS25 (VPS25, EAP20, K12189): human VPS25; budding yeast VPS25
* ESCRT-II complex subunit VPS36 (VPS36, EAP45, K12190): human VPS36; budding yeast VPS36
* charged multivesicular body protein 2A (CHMP2A, K12191): human CHMP2A; budding yeast DID4
* charged multivesicular body protein 2B (CHMP2B, K12192): human CHMP2B
* charged multivesicular body protein 3 (VPS24, CHMP3, K12193): human RNF103-CHMP3, CHMP3; budding yeast VPS24
* charged multivesicular body protein 4A/B (CHMP4A_B, SNF7, K12194): human CHMP4B, CHMP4A, CHMP4C; budding yeast SNF7
* charged multivesicular body protein 6 (CHMP6, VPS20, K12195): human CHMP6; budding yeast VPS20
* vacuolar protein-sorting-associated protein 4 (VPS4, K12196): human VPS4A, VPS4B; budding yeast VPS4
* charged multivesicular body protein 1 (CHMP1, VPS46, K12197): human CHMP1A, CHMP1B; budding yeast DID2
* charged multivesicular body protein 5 (CHMP5, VPS60, K12198): human CHMP5; budding yeast VPS60
* vacuolar protein sorting-associated protein VTA1 (VTA1, LIP5, K12199): human VTA1; budding yeast VTA1
* programmed cell death 6-interacting protein (PDCD6IP, ALIX, K12200): human PDCD6IP; budding yeast RIM20
* EH domain-containing protein 2 (EHD2, K12469): human EHD2
* SH3 domain-containing kinase-binding protein 1 (SH3KBP1, CIN85, K12470): human SH3KBP1
* epsin (EPN, K12471): human EPN2, EPN1, EPN3; budding yeast ENT1, ENT5, ENT3, ENT2
* epidermal growth factor receptor substrate 15 (EPS15, K12472): human EPS15, EPS15L1; budding yeast EDE1
* low-density lipoprotein receptor (LDLR, K12473): human LDLR
* low density lipoprotein receptor adapter protein 1 (LDLRAP1, ARH, K12474): human LDLRAP1
* disabled homolog 2 (DAB2, K12475): human DAB2
* EH domain-containing protein 3 (EHD3, K12476): human EHD3
* EH domain-containing protein 4 (EHD4, K12477): human EHD4
* early endosome antigen 1 (EEA1, K12478): human EEA1
* vacuolar protein sorting-associated protein 45 (VPS45, K12479): human VPS45; budding yeast VPS45
* Rab GTPase-binding effector protein 1 (RABEP1, K12480): human RABEP1
* rabenosyn-5 (RBSN, ZFYVE20, K12481): human RBSN; budding yeast PEP7
* RUN and FYVE domain-containing protein 1/2 (RUFY1_2, RABIP4, K12482): human RUFY2, RUFY1
* EH domain-containing protein 1 (EHD1, K12483): human EHD1
* Rab11 family-interacting protein 1/2/5 (RAB11FIP1_2_5, K12484): human RAB11FIP2, RAB11FIP5, RAB11FIP1
* Rab11 family-interacting protein 3/4 (RAB11FIP3_4, K12485): human RAB11FIP4, RAB11FIP3
* stromal membrane-associated protein (SMAP, K12486): human SMAP1, SMAP2; budding yeast GTS1, AGE2
* G protein-coupled receptor kinase interactor 2 (GIT2, K12487): human GIT2
* Arf-GAP with SH3 domain, ANK repeat and PH domain-containing protein (ASAP, K12488): human ASAP1, ASAP3, ASAP2; budding yeast AGE1
* Arf-GAP with coiled-coil, ANK repeat and PH domain-containing protein (ACAP, K12489): human ACAP3, ACAP2, ACAP1
* Arf-GAP with Rho-GAP domain, ANK repeat and PH domain-containing protein 3 (ARAP3, K12490): human ARAP2, ARAP1, ARAP3
* Arf-GAP with GTPase, ANK repeat and PH domain-containing protein 1/3/4/5/6/9/11 (AGAP, K12491): human AGAP2, AGAP1, AGAP3, AGAP4, AGAP6, AGAP9, AGAP5
* ADP-ribosylation factor GTPase-activating protein 1 (ARFGAP1, K12492): human ARFGAP1; budding yeast GCS1
* ADP-ribosylation factor GTPase-activating protein 2/3 (ARFGAP2_3, K12493): human ARFGAP3, ARFGAP2; budding yeast GLO3
* PH and SEC7 domain-containing protein (PSD, K12494): human PSD3, PSD4, PSD, PSD2
* IQ motif and SEC7 domain-containing protein (IQSEC, K12495): human IQSEC2, IQSEC3, IQSEC1
* amphiphysin (AMPH, K12562): human AMPH, BIN1; budding yeast RVS167
* caveolin 2 (CAV2, K12958): human CAV2
* caveolin 3 (CAV3, K12959): human CAV3
* E3 ubiquitin-protein ligase NEDD4-like (NEDD4L, K13305) [EC 2.3.2.26]: human NEDD4L
* folate receptor (FOLR, K13649): human FOLR1, FOLR2, FOLR3, IZUMO1R
* phosphatidylinositol-4-phosphate 5-kinase-like protein 1 (PIP5KL1, K13712) [EC 2.7.1.68]: human PIP5KL1
* charged multivesicular body protein 7 (CHMP7, K15053): human CHMP7; budding yeast CHM7
* actin-related protein 2 (ACTR2, ARP2, K17260): human ACTR2; budding yeast ARP2
* Arf-GAP with GTPase, ANK repeat and PH domain-containing protein 2 (AGAP2, K17848): human AGAP2
* sorting nexin-1/2 (SNX1_2, VPS5, K17917): human SNX1, SNX2; budding yeast VPS5
* sorting nexin-3/12 (SNX3_12, K17918): human SNX12, SNX3; budding yeast SNX3
* sorting nexin-4 (SNX4, K17919): human SNX4; budding yeast SNX4
* sorting nexin-5/6/32 (SNX5_6_32, K17920): human SNX32, SNX5, SNX6
* Arf-GAP with Rho-GAP domain, ANK repeat and PH domain-containing protein 1 (ARAP1, K18439): human ARAP1
* Arf-GAP with Rho-GAP domain, ANK repeat and PH domain-containing protein 2 (ARAP2, K18440): human ARAP2
* cytohesin (CYTH, K18441): human CYTH4, CYTH3, CYTH2, CYTH1
* brefeldin A-inhibited guanine nucleotide-exchange protein (ARFGEF, BIG, K18442): human ARFGEF2, ARFGEF1; budding yeast SEC7
* Golgi-specific brefeldin A-resistance guanine nucleotide exchange factor 1 (GBF1, K18443): human GBF1; budding yeast GEA2, GEA1
* WASH complex subunit 1 (WASHC1, WASH1, K18461): human WASHC1, 124908094, WASH
* WASH complex subunit 2 (WASHC2, FAM21, K18462): human WASHC2C, WASHC2A
* WASH complex subunit 3 (WASHC3, CCDC53, K18463): human WASHC3
* WASH complex subunit 5 (WASHC5, RTSC, K18464): human WASHC5
* WASH complex subunit 4 (WASHC4, MRT43, K18465): human WASHC4
* vacuolar protein sorting-associated protein 26A/B (VPS26A_B, PEP8, K18466): human VPS26B, VPS26A; budding yeast PEP8
* vacuolar protein sorting-associated protein 29 (VPS29, K18467): human VPS29; budding yeast VPS29
* vacuolar protein sorting-associated protein 35 (VPS35, K18468): human VPS35; budding yeast VPS35
* actin-related protein 3 (ACTR3, ARP3, K18584): human ACTR3, ACTR3B, ACTR3C; budding yeast ARP3
* atypical protein kinase C zeta type (PRKCZ, K18952) [EC 2.7.11.13]: human PRKCZ
* spartin (SPG20, K19366): human SPART
* maspardin (SPG21, K19367): human SPG21
* protrudin (ZFYVE27, K19368): human ZFYVE27
* WAS/WASL-interacting protein (WIPF, K19475): human WIPF2, WIPF3, WIPF1
* vacuolar protein sorting-associated protein IST1 (IST1, K19476): human IST1; budding yeast IST1
* endophilin-B2 (SH3GLB2, K21269): human SH3GLB2
* E3 ubiquitin-protein ligase CBL-B (CBLB, K22517) [EC 2.3.2.27]: human CBLB
* E3 ubiquitin-protein ligase CBL-C (CBLC, K22518) [EC 2.3.2.27]: human CBLC
* dynamin 2 (DNM2, K23484) [EC 3.6.5.5]: human DNM2
* mothers against decapentaplegic homolog 3 (SMAD3, K23605): human SMAD3
* neural Wiskott-Aldrich syndrome protein (WASL, K23612): human WASL; budding yeast LAS17
* charged multivesicular body protein 4C (CHMP4C, SNF7, K24782): human CHMP4C

## Compounds
* GDP (C00035)
* GTP (C00044)
* 1-Phosphatidyl-1D-myo-inositol 3-phosphate (C04549)
* 1-Phosphatidyl-D-myo-inositol 4,5-bisphosphate (C04637)
* Phosphatidylinositol-3,4,5-trisphosphate (C05981)
* 1-Phosphatidyl-1D-myo-inositol 3,5-bisphosphate (C11556)

## Related pathways
* Cytokine-cytokine receptor interaction (map04060)
* Phosphatidylinositol signaling system (map04070)
* SNARE interactions in vesicular transport (map04130)
* Lysosome (map04142)
* TGF-beta signaling pathway (map04350)

## Cross-references
* GO: 0006897

## References
* Acconcia F et al. Ubiquitin in trafficking: the network at work. Exp Cell Res 315:1610-8 (2009) doi:10.1016/j.yexcr.2008.10.014
* Donaldson JG et al. Clathrin-independent endocytosis: a unique platform for cell signaling and PM remodeling. Cell Signal 21:1-6 (2009) doi:10.1016/j.cellsig.2008.06.020
* Sorkin A. Cargo recognition during clathrin-mediated endocytosis: a team effort. Curr Opin Cell Biol 16:392-9 (2004) doi:10.1016/j.ceb.2004.06.001
* Raiborg C and Stenmark H. The ESCRT machinery in endosomal sorting of ubiquitylated membrane proteins. Nature 458:445-52 (2009) doi:10.1038/nature07961
* Scita G and Di Fiore PP. The endocytic matrix. Nature 463:464-73 (2010) doi:10.1038/nature08910
* Le Roy C and Wrana JL. Clathrin- and non-clathrin-mediated endocytic regulation of cell signalling. Nat Rev Mol Cell Biol 6:112-26 (2005) doi:10.1038/nrm1571
* Jovic M et al. The early endosome: a busy sorting station for proteins at the crossroads. Histol Histopathol 25:99-112 (2010) doi:10.14670/HH-25.99
* Pietiainen VM et al. Viral entry, lipid rafts and caveosomes. Ann Med 37:394-403 (2005) doi:10.1080/07853890510011976
* Grant BD and Donaldson JG. Pathways and mechanisms of endocytic recycling. Nat Rev Mol Cell Biol 10:597-608 (2009) doi:10.1038/nrm2755
* Cullen PJ and Korswagen HC. Sorting nexins provide diversity for retromer-dependent trafficking events. Nat Cell Biol 14:29-37 (2012) doi:10.1038/ncb2374
* PubMed ids linked to this entry: 15261671, 15687999, 16203612, 18647649, 19007773, 19325624, 19696797, 19924646, 20110990, 22193161
